MNXR205196: reaction in the MetaNetX namespace

Reaction: CMP + GD2 = CMP-N-acetyl-beta-neuraminate + Ganglioside GM2 (d18:1/12:0)
Not balanced or not checked.

The same reaction in each source database:
- VMH HMR_0851: CMP-N-acetyl-beta-neuraminate(2-) + N-acetyl-beta-D-galactosaminyl-(1->4)-[alpha-N-acetylneuraminosyl-(2->3)]-beta-D-galactosyl-beta-D-glucosyl-(11)-ceramide ani...  => h + CMP + GD2
